Pantothenate kinase-associated neurodegeneration
KEGG disease H02208
Also called: Hallervorden-Spatz disease; Neurodegeneration with brain iron accumulation 1
Category: Nervous system disease

Pantothenate kinase associated neurodegeneration (PKAN), also known as Hallervorden-Spatz disease, is an autosomal recessive neurodegenerative disorder associated with iron accumulation in the brain. Clinical features include extrapyramidal dysfunction, onset in childhood, and a relentlessly progressive course. Mutations in PANK2 gene encoding the mitochondrial pantothenate kinase have been found in patients.

## Genes
  PANK2 (pantothenate kinase 2)

## Pathways
  Pantothenate and CoA biosynthesis (hsa00770)

## Parent group
  Core neuroacanthocytosis syndromes
  Neurodegeneration with brain iron accumulation

## Subgroups
  HARP syndrome

## Classification
  Human diseases in ICD-11 classification > 05 Endocrine, nutritional or metabolic diseases > Metabolic disorders > Disorders of metabolite absorption or transport > 5C64  Disorders of mineral absorption or transport

## Cross-references
  ICD-11: 5C64.10
  ICD-10: G23.0
  MeSH: D006211
  OMIM: 234200

## References
  Hartig MB et al. Genotypic and phenotypic spectrum of PANK2 mutations in patients with neurodegeneration with brain iron accumulation. Ann Neurol 59:248-56 (2006) doi:10.1002/ana.20771
  Zhou B et al. A novel pantothenate kinase gene (PANK2) is defective in Hallervorden-Spatz syndrome. Nat Genet 28:345-9 (2001) doi:10.1038/ng572
